Automatic matches of the figure's words to Homo sapiens gene names (unchecked): ODC1, SRM, SMS

Caption: Metabolic reconstructions of the polyamine pathway based upon pam and sam analyses of poor-prognosis human NE tumors. Transcripts enriched in poor-compared with good-prognosis tumors are indicated in green with the gene symbol. Fold enrichment was obtained from the sam analysis (see Table 9). SAT, spermidine/spermine N1-acetyltransferase; PAO, polyamine oxidase.
Paper: An integrated functional genomics and metabolomics approach for defining poor prognosis in human neuroendocrine cancers. Joseph E. Ippolito, et al. Proc Natl Acad Sci U S A. 2005 Jul 12;102(28):9901-9906. PMC1169236, F2
Pathway figure: Metabolic reconstructions of the polyamine pathway based upon pam and sam analyses of poor-prognosis human NE tumors
